Improvement of local pathways in GenMAPP
Linking microarray reporters with protein functions. Stan Gaj, et al. BMC Bioinformatics. 2007;8:360-360. PMC2140066, Figure 6

Improvement of local pathways in GenMAPP. This figure represent a Transcription Growth Factor Beta (TGF-B) signaling pathway that was improved after applying our new annotation methods for both the Incyte (left) and Agilent (right) arrays. Genes visualized using the RefSeq annotation could again be visualized with the new annotation (green box), whereas the new annotation added a large amount of genes that can be used for visualization purposes (red box). Additionally, the RefSeq approach found some genes which our approach was unable to find (purple box). Boxes with more than one color indicate that that gene is covered on the array by multiple reporters.

Candidate Homo sapiens genes, from OCR of the figure and alias matching: RRAD, CSN1S1, GTF2IRD1
